Gabra3+Gabrb3+Gabrg2
Organism: Mus musculus

Ligands in cell-cell communication lists:
1. Slc32a1+Gad1: listed by CellChatDB v2; GABA-A signalling; non-protein signaling; PMID 34417930, 23038269
2. Slc32a1+Gad2: listed by CellChatDB v2; GABA-A signalling; non-protein signaling; PMID 34417930, 23038269
3. Slc6a1+Gad1: listed by CellChatDB v2; GABA-A signalling; non-protein signaling; PMID 34417930, 23038269
4. Slc6a1+Gad2: listed by CellChatDB v2; GABA-A signalling; non-protein signaling; PMID 34417930, 23038269
5. Slc6a11+Gad1: listed by CellChatDB v2; GABA-A signalling; non-protein signaling; PMID 34417930, 23038269
6. Slc6a11+Gad2: listed by CellChatDB v2; GABA-A signalling; non-protein signaling; PMID 34417930, 23038269
7. Slc6a12+Gad1: listed by CellChatDB v2; GABA-A signalling; non-protein signaling; PMID 34417930, 23038269
8. Slc6a12+Gad2: listed by CellChatDB v2; GABA-A signalling; non-protein signaling; PMID 34417930, 23038269
9. Slc6a13+Gad1: listed by CellChatDB v2; GABA-A signalling; non-protein signaling; PMID 34417930, 23038269
10. Slc6a13+Gad2: listed by CellChatDB v2; GABA-A signalling; non-protein signaling; PMID 34417930, 23038269
11. Slc6a6+Gad1: listed by CellChatDB v2; GABA-A signalling; non-protein signaling; PMID 34417930, 23038269
12. Slc6a6+Gad2: listed by CellChatDB v2; GABA-A signalling; non-protein signaling; PMID 34417930, 23038269
13. Slc6a8+Gad1: listed by CellChatDB v2; GABA-A signalling; non-protein signaling; PMID 34417930, 23038269
14. Slc6a8+Gad2: listed by CellChatDB v2; GABA-A signalling; non-protein signaling; PMID 34417930, 23038269